Text mining of the figure suggests these Homo sapiens genes: SNRK, BIN2, BAK1, MAX

Caption: Schematic overview of the BR signaling cascade and the results of this study. The figure provides a simplified scheme of BR signaling based on [, ]. ‌The genes studied in this work are indicated by a yellow star. Binding of BRs to the BRI1/BAK1 receptor triggers the phosphorylation/dephosphorylation signaling cascade that leads to the deactivation (dephosphorylation) of BIN2. The effects of BIN2 and BZR1/BES1 on BR-biosynthesis genes are depicted. The overlap between stress-response and BR response genes and the dual effect of BZR1/BES1 on stress response genes is also shown. The question marks indicate missing links that have been suggested based on the result of the present study. The hypothetical inferred role for BRS1 in providing a better condition for BRI/BAK1/BR binding by generating a more acidic environment is shown on the top right-hand side. The compensatory pathway resulting in the over-expressing expression of PP2C mediated by ABA is shown on the left-hand side. (Created with BioRender.com)
Paper: Genome-wide expression and network analyses of mutants in key brassinosteroid signaling genes. Razgar Seyed Rahmani, et al. BMC Genomics. 2021;22:465. PMC8220701, F1
Pathway figure: Genome-wide expression and network analyses of mutants in key brassinosteroid signaling genes
